MNXR102927: Phospholipid: diacylglycerol acyltransferase (18:1(9Z))

Reaction: 1-octadec-9-enoyl-sn-glycerol 3-phosphate + Triacylglycerol (18:0/18:1(9Z)/18:1(9Z)) = 1,2-Diacyl-sn-glycerol (1-octadecanoyl,2-(9Z)-octadecenoyl, 18:0/18:1(9Z)) + 1,2-di-(9Z)-octadecenoyl-sn-glycerol 3-phosphate
Not balanced or not checked.
Compounds:
- 1-octadec-9-enoyl-sn-glycerol 3-phosphate (MNXM145555; biggM:1odec9eg3p)
- Triacylglycerol (18:0/18:1(9Z)/18:1(9Z)) (MNXM730415; biggM:tag1801819Z1819Z)
- 1,2-Diacyl-sn-glycerol (1-octadecanoyl,2-(9Z)-octadecenoyl, 18:0/18:1(9Z)) (MNXM145575; biggM:12dgr1801819Z)
- 1,2-di-(9Z)-octadecenoyl-sn-glycerol 3-phosphate (MNXM145676; biggM:pa1819Z1819Z)

The same reaction in each source database:
- BiGG PLDAGAT1801819Z1819Z4 (Phospholipid: diacylglycerol acyltransferase (18:1(9Z))): 1-octadec-9-enoyl-sn-glycerol 3-phosphate + Triacylglycerol (18:0/18:1(9Z)/18:1(9Z)) = 1,2-Diacyl-sn-glycerol (1-octadecanoyl,2-(9Z)-octadecenoyl, 18:0/18:1(9Z)) + 1,2-di-(9Z)-octadecenoyl-sn-glycerol 3-phosphate
